00960 - Tropane, piperidine and pyridine alkaloid biosynthesis in Parageobacillus thermoglucosidasius
Subsystem of Parageobacillus thermoglucosidasius NCIMB 11955 genome-scale model (BioModels BIOMD0000001084), a genome-scale metabolic model of Parageobacillus thermoglucosidasius. It holds 5 reactions and 6 genes.

- 2-Oxoglutarate + L-Aspartate <=> L-Glutamate + Oxaloacetate in the cytosol. L-Aspartate:2-oxoglutarate aminotransferase (EC 2.6.1.1), encoded by RTMO03310 or RTMO04309. Rhea 21824; KEGG R00355; MetaNetX MNXR96079.
- L-Phenylalanine + 2-Oxoglutarate <=> Phenylpyruvate + L-Glutamate in the cytosol. L-Phenylalanine:2-oxoglutarate aminotransferase (EC 2.6.1.57, 2.6.1.5, 2.6.1.9, 2.6.1.1), encoded by RTMO00246 or RTMO03134 or RTMO04309 or RTMO03795 or RTMO00859 or RTMO03310. Rhea 25152; KEGG R00694; MetaNetX MNXR126234.
- L-Glutamate + 3-(4-Hydroxyphenyl)pyruvate <=> 2-Oxoglutarate + L-Tyrosine in the cytosol. L-tyrosine:2-oxoglutarate aminotransferase (EC 2.6.1.5, 2.6.1.57), encoded by RTMO00246 or RTMO04309 or RTMO03795 or RTMO00859 or RTMO03134 or RTMO03310. Rhea 15093; KEGG R00734; MetaNetX MNXR105000.
- L-Glutamate + 3-(Imidazol-4-yl)-2-oxopropyl => 2-Oxoglutarate + L-Histidinol (hisp_c) in the cytosol. 5-Amino-2-oxopentanoate:2-oxoglutarate aminotransferase (EC 2.6.1.9), encoded by RTMO03795. Rhea 23744; KEGG R03243; MetaNetX MNXR95852.
- L-Glutamate + 4-Methylthio-2-oxobutanoic => 2-Oxoglutarate + L-Methionine in the cytosol. aromatic-amino-acid transaminase (EC 2.6.1.57), encoded by RTMO00246 or RTMO00859 or RTMO03134. Rhea 25796; KEGG R07396; MetaNetX MNXR95923.